MNXR112230: alpha-mannosidase

Reaction: G00319 + D-mannose = G00309 + H2O
Not balanced or not checked.
Compounds:
- G00319 (MNXM13365; keggG:G00319)
- D-mannose (MNXM1364107; chebi:4208), C6H12O6, charge 0, SMILES OC[C@H]1OC(O)[C@@H](O)[C@@H](O)[C@@H]1O
- G00309 (MNXM13370; keggG:G00309)
- H2O (WATER; mnx:WATER), H2O, charge 0, SMILES [H]O[H]
EC numbers: 3.2.1.24 (alpha-mannosidase)

The same reaction in each source database:
- KEGG R08717: G00309 + H2O <=> G00319 + D-Mannose
